TRNA-queuosine biosynthesis in Streptococcus equi subsp. zooepidemicus (strain H70)

Class: tRNA modification

Member: Queuine tRNA-ribosyltransferase, gene tgt (SZO_01620), UniProt C0MEV8, EC 2.4.2.29
  7-aminomethyl-7-carbaguanine + guanosine(34) in tRNA = 7-aminomethyl-7-carbaguanosine(34) in tRNA + guanine [RHEA:24104]
  Cofactors: Zn(2+)
  Evidence for the pathway: by sequence model
